4'-O-Methylnorbelladine <=> Noroxopluviine
KEGG reaction R08438

Equation
4'-O-Methylnorbelladine <=> Noroxopluviine

Compounds
- 4'-O-Methylnorbelladine (C16702, C16H19NO3)
- Noroxopluviine (C21633, C16H17NO3)

Pathways
- Isoquinoline alkaloid biosynthesis (map00950)

Comment
- multi-step reaction
- incomplete reaction
